# dTDP-6-deoxy-L-talose 4-dehydrogenase (NAD+)
EC 1.1.1.339
Class: Oxidoreductases > Acting on the CH-OH group of donors > With NAD+ or NADP+ as acceptor
Systematic name: dTDP-6-deoxy-beta-L-talose:NAD+ 4-oxidoreductase
Also called: tll (gene name)

Reaction:
  dTDP-6-deoxy-beta-L-talose + NAD+ = dTDP-4-dehydro-beta-L-rhamnose + NADH + H+

Reactions in KEGG:
  dTDP-6-deoxy-beta-L-talose + NAD+ <=> dTDP-4-dehydro-beta-L-rhamnose + NADH + H+ (R10190)

Substrates:
  dTDP-6-deoxy-beta-L-talose; NAD+

Products:
  dTDP-4-dehydro-beta-L-rhamnose; NADH; H+

Pathways:
  Polyketide sugar unit biosynthesis (map00523)
  O-Antigen nucleotide sugar biosynthesis (map00541)
  Metabolic pathways (map01100)
  Biosynthesis of secondary metabolites (map01110)

Comment:
  The enzyme has been characterized from the bacterium Aggregatibacter actinomycetemcomitans, in which it participates in the biosynthesis of the serotype c-specific polysaccharide antigen. Shows no activity with NADP+.

Orthologs:
  dTDP-6-deoxy-L-talose 4-dehydrogenase (NAD+) (tll, K19180)

History:
  EC 1.1.1.339 created 2012

References:
  Nakano Y et al. Thymidine diphosphate-6-deoxy-L-lyxo-4-hexulose reductase synthesizing dTDP-6-deoxy-L-talose from Actinobacillus actinomycetemcomitans. J Biol Chem 275:6806-12 (2000) PMID:10702238
